CCL28
Organism: Homo sapiens
Identifier: Q9NRJ3
Protein name: C-C motif chemokine 28

Regulation collected from pathway and interaction resources:
Binding partners, no direction known: DDI1 [HuRI, IntAct; PMID 21516116, 25416956, 31515488, 32296183]

Intercellular roles and location: ecm, ligand, secreted